Estrone
Chrysemys picta, Comparative Toxicogenomics Database, MeSH D004970

Interactions in context:
- Estrone inhibits the reaction [[6-fluorotestosterone co-treated with Norgestrel] binds to and results in increased activity of AR protein] (PMID 33049310)
- Estrone binds to and results in increased activity of ESR1 protein (PMID 33049310)
